Curated chemical-gene interactions, Comparative Toxicogenomics Database
Organism: Danio rerio

Interactions in context:
- [Copper co-treated with Arsenic co-treated with Nickel co-treated with the compound co-treated with Cadmium] results in increased expression of GATA4 mRNA (PMID 37418944)
- [Copper co-treated with Arsenic co-treated with Nickel co-treated with the compound co-treated with Cadmium] results in increased expression of KCNH2A mRNA (PMID 37418944)
- [Copper co-treated with Arsenic co-treated with Nickel co-treated with the compound co-treated with Cadmium] results in increased expression of KCNH6B mRNA (PMID 37418944)
- [Copper co-treated with Arsenic co-treated with Nickel co-treated with the compound co-treated with Cadmium] results in decreased expression of KCNQ1 mRNA (PMID 37418944)
- [Copper co-treated with Arsenic co-treated with Nickel co-treated with the compound co-treated with Cadmium] results in increased expression of MYH6 mRNA (PMID 37418944)
- [Copper co-treated with Arsenic co-treated with Nickel co-treated with the compound co-treated with Cadmium] results in increased expression of NKX2.5 mRNA (PMID 37418944)
- [Copper co-treated with Arsenic co-treated with Nickel co-treated with the compound co-treated with Cadmium] results in increased expression of NPPA mRNA (PMID 37418944)
- [Copper co-treated with Arsenic co-treated with Nickel co-treated with the compound co-treated with Cadmium] results in decreased expression of SCN5LAB mRNA (PMID 37418944)
- [Copper co-treated with Arsenic co-treated with Nickel co-treated with the compound co-treated with Cadmium] results in increased expression of TBX20 mRNA (PMID 37418944)

Effects on cell and tissue processes:
- [Copper co-treated with Arsenic co-treated with Nickel co-treated with the compound co-treated with Cadmium] results in decreased heart contraction, in Embryo, Nonmammalian, Heart (PMID 37418944)
- [Copper co-treated with Arsenic co-treated with Nickel co-treated with the compound co-treated with Cadmium] affects heart development, in Embryo, Nonmammalian, Heart (PMID 37418944)

Compound: Manganese (MeSH D008345)
